Role of the PD-1 Pathway in the Immune Response
Role of the PD-1 Pathway in the Immune Response. Leonardo V. Riella, et al. Am J Transplant. ;12(10):2575-2587. PMC3784243, F3

This figure illustrates some of the potential interactions of this pathway in lymphoid organs and in a cardiac allograft. (A), Tolerogenic DCs interact with naïve T cells and may induce either alloantigen-specific Tregs (iTregs) or decreased activation of effector T cell (T eff), depending on the presence (or absence) of TGF-β. (B), After activation by DCs in secondary lymphoid organs, alloantigen-specific effector T cells migrate to the graft where initial interaction with PD-L1 in the endothelium might inhibit T effector responses. Additional T eff cells that infiltrate the graft may be suppressed by iTregs or local cells expressing PD-L1 (APCs or non-hematopoieitic cells). Whether PD1/PDL1 on iTregs play a significant role in the direct suppression of T eff remains to be determined. Other potential costimulatory interactions are not depicted in this figure for simplicity.
